# N1x-N1y:*-C1y:C5x+C8y-C5x+C8y
KEGG reaction class RC02843 (atom-type changes at the reaction centre, the different atoms and the matched atoms)

Substrate-product pairs
* N-Demethylansamitocin P-3 / Ansamitocinoside P-3

Reactions
* UDP-glucose + N-Demethylansamitocin P-3 <=> UDP + Ansamitocinoside P-3 (R09857)

Pathways
* Biosynthesis of ansamycins (rn01051)
* Biosynthesis of secondary metabolites (rn01110)

Orthologs
* N-glycosyltransferase [EC:2.4.1.-] (K16039)
